MNXR129362: morphine 6-dehydrogenase

Reaction: Ethylmorphinone + H(+) + NADPH = NADP(+) + Ethylmorphine
Mass and charge balanced.
EC numbers: 1.1.1.218 (morphine 6-dehydrogenase)

The same reaction in each source database:
- SABIO-RK 10017: NADP+ + Ethylmorphine = H+ + NADPH + Ethylmorphinone
